Reactive oxygen species metabolic process enabled by cybb Drer
GO-CAM causal activity model. Organism: Danio rerio.

Activities:
1. activity of cybb [mutant phenotype: PMID 38696730]
   is causally upstream of or within reactive oxygen species metabolic process [mutant phenotype: PMID 38696730]

Gene products: cybb